Relations of Homo sapiens FERMT2 in Comparative Toxicogenomics Database, through Pathway Commons
Pathway Commons computed the links between genes from records about chemicals. Many just mean that two genes share a chemical or a treatment in the cited papers.

FERMT2 has its expression controlled by PPARA [PMID 19710929].
FERMT2 has its state changed by OGA.
FERMT2 is affected by (-)-epigallocatechin 3-gallate [PMID 22079256]; 2,4-dibromophenyl 2,4,6-tribromophenyl ether [PMID 31675489]; 4,4'-sulfonyldiphenol [PMID 34186270]; Arsenic Trioxide [PMID 27829220]; CGP 52608 [PMID 28238834]; Copper [PMID 20971185]; Enterolactone [PMID 19167446]; N(alpha)-methyl-L-tryptophan [PMID 31054353]; Vincristine [PMID 23649840]; Zinc deficiency [PMID 18593933]; acrolein [PMID 32699268]; all-trans-retinoic acid [PMID 21934132]; alpha-pinene [PMID 32699268]; aristolochic acid A [PMID 33212167]; benzo[a]pyrene [PMID 19770486, 20106945, 21632981, 26001963, 27901495]; benzo[a]pyrene diol epoxide I [PMID 19150397, 20018196]; bisphenol A [PMID 29275510, 30816183, 32528016, 34186270, 34947998]; butanal [PMID 26079696]; caffeine [PMID 35688186]; chloropicrin [PMID 26352163]; cisplatin [PMID 27392435]; cobalt dichloride [PMID 19320972]; coumarin [PMID 35688186]; coumestrol [PMID 19167446]; cyclosporin A [PMID 25562108].
FERMT2 is affected by dexamethasone [PMID 25047013]; diazinon [PMID 22964155]; dicrotophos [PMID 28302478]; disodium selenite [PMID 18175754, 23274088]; doxorubicin [PMID 29803840]; enzyme inhibitor [PMID 23301498]; folic acid [PMID 21867686]; formaldehyde [PMID 20655997, 27664576]; ivermectin [PMID 32959892]; leflunomide [PMID 28988120]; levonorgestrel [PMID 19074003]; methylarsonous acid [PMID 24625837]; methylmercury chloride [PMID 28001369]; ozone [PMID 32699268]; pirinixic acid [PMID 19710929]; potassium chromate [PMID 22079256]; progesterone [PMID 20864642]; quercetin [PMID 21632981]; rotenone [PMID 33512557]; silicon dioxide [PMID 25351596]; sodium arsenite [PMID 34032870]; sunitinib [PMID 31533062]; tert-butyl hydroperoxide [PMID 15336504]; testosterone enanthate [PMID 17440010]; testosterone undecanoate [PMID 19074003].
FERMT2 is affected by valproic acid [PMID 23179753]; volatile organic compound [PMID 32699268]; vorinostat [PMID 18769122].
FERMT2 is in a complex with RORA.